CPD-19474 (cpd36603) in ModelSEED biochemistry

formula C14H23N4O7RS2, charge -1; SMILES CS*CC/C(=N/O)SC[C@H](NC(=O)CC[C@H]([NH3+])C(=O)[O-])C(=O)NCC(=O)[O-]

Synonyms: a (Z)-1-(glutathion-S-yl)-N-hydroxy-omega-(methylsulfanyl)alkan-1-imine

MetaCyc CPD-19474

Formed in:
- O2 + GSH + Reduced flavin + CPD-19472 <=> 2 H2O + H+ + Flavin + CPD-19474 (rxn43602)
- GSH + CPD-19473 <=> H2O + CPD-19474 (rxn46382)
Consumed in:
- H2O + CPD-19474 <=> L-Glutamate + CPD-19475 (rxn43515)